# Poxviridae DNA ligase
KEGG ortholog K26530
Symbol: A50R
EC: 6.5.1.1

## Functional classification
- KEGG Orthology (KO) > Brite Hierarchies > Viral protein families > Viral proteins
- Enzymes > 6. Ligases > 6.5  Forming phosphoric-ester bonds > 6.5.1  Ligases that form phosphoric-ester bonds (only sub-subclass identified to date) > 6.5.1.1  DNA ligase (ATP)
- Viral proteins > dsDNA viruses > Poxviridae

## Cross-references
- GO: 0003910

## References
- Smith GL et al. Transcriptional mapping and nucleotide sequence of a vaccinia virus gene encoding a polypeptide with extensive homology to DNA ligases. Nucleic Acids Res 17:9051-62 (1989) PMID:2555782
- Lin YC et al. Vaccinia virus DNA ligase recruits cellular topoisomerase II to sites of viral replication and assembly. J Virol 82:5922-32 (2008) doi:10.1128/JVI.02723-07
